Relations of Homo sapiens RAB14 in Comparative Toxicogenomics Database, through Pathway Commons
This database curates links between chemicals and genes. Its gene-to-gene pairs are inferred by rule, often only because both genes are linked to the same chemical, so the cited papers may not show a direct effect.

RAB14 has its expression controlled by FGF2 [PMID 37664457].
RAB14 has its state changed by OGA.
RAB14 is affected by 2-amino-14,16-dimethyloctadecan-3-ol [PMID 32044396]; Bisphenol B [PMID 34186270]; FR900359 [PMID 37730182]; Selenium [PMID 19244175]; Vitamin E [PMID 19244175]; aflatoxin B1 [PMID 27153756]; all-trans-retinoic acid [PMID 33167477]; benzo[a]pyrene diol epoxide I [PMID 19150397]; bisphenol A [PMID 31629898, 37567409]; cadmium dichloride [PMID 26472689]; coumestrol [PMID 19167446]; cyclosporin A [PMID 22147139]; enzyme inhibitor [PMID 23301498]; ivermectin [PMID 32959892]; microcystin RR [PMID 19111056]; pentanal [PMID 26079696]; phenol red [PMID 31629898]; ribonucleotide; testosterone enanthate [PMID 17440010]; valproic acid [PMID 29154799].